# CopR regulon

Organism: Lactobacillus sakei subsp. sakei 23K
Source: RegPrecise 3
Regulator type: Transcription factor
Regulation mode: repressor
Size: 2 genes in 1 operons
Method: comparative genomics reconstruction; positions are relative to the first gene's start codon

Regulated operons:
- copR-copB. Site: ATAATTACAAATGTAAACGA at -35 (score 6.4). Genes: copR (LSA1461): Copper transport transcriptional regulator CopR, CopY family; copB (LSA1460): Copper-translocating P-type ATPase (EC 3.6.3.4).

Biological process: Copper homeostasis
Effector: Copper ion, (Cu2+)
Regulator family: CopY
Regulator locus tag: LSA1461
Regulog: CopR - Lactobacillaceae
